Organism: Taeniopygia guttata
Source: miRTarBase
Content: experimentally tested microRNA to target interactions; genes are those of the organism named

Repressed targets with strong evidence (1):
- SMO (smoothened, frizzled class receptor): GFP reporter assay, Western blot; PMID 23755189

microRNA: dre-miR-30a-5p
